Dexamethasone
Simiiformes sp., Comparative Toxicogenomics Database, MeSH D003907

Effects on cell and tissue processes:
- Dexamethasone results in increased cell differentiation, in Bone Marrow, Mesenchymal Stem Cells (PMID 17690025)
